Predicted membrane structure and proton motive force mechanisms from the three reconstructed Chloroflexi genomes
Community genomic analyses constrain the distribution of metabolic traits across the Chloroflexi phylum and indicate roles in sediment carbon cycling. Laura A Hug, et al. Microbiome. 2013;1:22-22. PMC3971608, F4

Predicted membrane structure and proton motive force mechanisms from the three reconstructed Chloroflexi genomes. All three Chloroflexi are predicted to be Gram-negative, single membrane bound cells. RBG-9 is the only genome containing a predicted peptidoglycan pathway. Abbreviations: A0A1 - archaeal-type ATP synthase, Act - alternative complex III (ActABCDE), CM - cell membrane, Cu NIR - copper nitrite reductase, CYT - cytoplasm, CytC - cytochrome c, F1F0 - bacterial-type ATP synthase, Frd - succinate dehydrogenase/fumarate reductase (subunits ABC), hppA - membrane-bound proton-translocating pyrophosphatase, Hup - uptake hydrogenase, Hyd - Ni, Fe-hydrogenase, Mbh - membrane bound hydrogenase.
